ModelSEED biochemistry: compounds

Chrysene (cpd09921): formula C18H12, charge 0, mass 228.0; SMILES c1ccc2c(c1)ccc1c3ccccc3ccc21; InChIKey WDECIBYCCFPHNR-UHFFFAOYSA-N; synonyms 1,2,5,6-dibenzonaphthalene; 1,2-Benzophenanthrene; 1,2-benzophenanthrene; Benz[a]phenanthrene; KEGG C14222; MetaCyc CPD-13772
Phenolphthalin (cpd09922): formula C20H15O4, charge -1, mass 319.0; SMILES O=C([O-])c1ccccc1C(c1ccc(O)cc1)c1ccc(O)cc1; InChIKey FFFPYJTVNSSLBQ-UHFFFAOYSA-M; KEGG C14223
4-Phenylphenol (cpd09923): formula C12H10O, charge 0, mass 170.0; SMILES Oc1ccc(-c2ccccc2)cc1; InChIKey YXVFYQXJAXKLAK-UHFFFAOYSA-N; synonyms 4-Hydroxybiphenyl; KEGG C14224
Bisphenol B (cpd09924): formula C16H18O2, charge 0, mass 242.0; SMILES CCC(C)(c1ccc(O)cc1)c1ccc(O)cc1; InChIKey HTVITOHKHWFJKO-UHFFFAOYSA-N; synonyms 2,2-Bis(4-hydroxyphenyl)butane; 4,4'-(butane-2,2-diyl)diphenol; 4,4'-Dihydroxy-2,2-diphenylbutane; KEGG C14225; MetaCyc CPD-18834
4-t-Amylphenol (cpd09925): formula C11H16O, charge 0, mass 164.0; SMILES CCC(C)(C)c1ccc(O)cc1; InChIKey NRZWYNLTFLDQQX-UHFFFAOYSA-N; synonyms 4-tert-Pentylphenol; p-tert-Amylphenol; KEGG C14226
Di-n-octyl phthalate (cpd09926): formula C24H38O4, charge 0, mass 390.0; SMILES CCCCCCCCOC(=O)c1ccccc1C(=O)OCCCCCCCC; InChIKey MQIUGAXCHLFZKX-UHFFFAOYSA-N; synonyms Bis(n-octyl) phthalate; Dioctyl 1,2-benzenedicarboxylate; KEGG C14227
Methylparathion (cpd09927): formula C8H10NO5PS, charge 0, mass 263.0; SMILES COP(=S)(OC)Oc1ccc([N+](=O)[O-])cc1; InChIKey RLBIQVVOMOPOHC-UHFFFAOYSA-N; synonyms Methyl parathion; Parathion-methyl; cekumethion; devithion; dimethyl-parathion; metacide; metaphos; methyl parathion; KEGG C14228; MetaCyc CPD-8973; reaction: H2O + Methylparathion => H+ + PNP + O,O-dimethyl phosphorothionate (rxn25120)
DCPA (cpd09928): formula C9H9Cl2NO, charge 0, mass 217.0; SMILES CCC(=O)Nc1ccc(Cl)c(Cl)c1; InChIKey LFULEKSKNZEWOE-UHFFFAOYSA-N; synonyms N-(3,4-Dichlorophenyl)propanamide; Propanil; KEGG C14229
4-Hydroxybenzophenone (cpd09929): formula C13H10O2, charge 0, mass 198.0; SMILES O=C(c1ccccc1)c1ccc(O)cc1; InChIKey NPFYZDNDJHZQKY-UHFFFAOYSA-N; synonyms (4-Hydroxyphenyl)phenylmethanone; KEGG C14230
4-Hydroxychalcone (cpd09930): formula C15H12O2, charge 0, mass 224.0; SMILES O=C(/C=C/c1ccc(O)cc1)c1ccccc1; InChIKey PWWCDTYUYPOAIU-DHZHZOJOSA-N; KEGG C14231
4,4'-Dihydroxystilbene (cpd09932): formula C14H12O2, charge 0, mass 212.0; SMILES Oc1ccc(/C=C/c2ccc(O)cc2)cc1; InChIKey XLAIWHIOIFKLEO-OWOJBTEDSA-N; KEGG C14233
Dimethylstilbestrol (cpd09933): formula C16H16O2, charge 0, mass 240.0; SMILES C/C(=C(/C)c1ccc(O)cc1)c1ccc(O)cc1; InChIKey XPINIPXARSNZDM-VAWYXSNFSA-N; synonyms (E)-4,4'-(1,2-Dimethyl-1,2-ethenediyl)bisphenol; KEGG C14234
Triphenyl phosphate (cpd09934): formula C18H15O4P, charge 0, mass 326.0; SMILES O=P(Oc1ccccc1)(Oc1ccccc1)Oc1ccccc1; InChIKey XZZNDPSIHUTMOC-UHFFFAOYSA-N; KEGG C14235
4-Heptyloxyphenol (cpd09935): formula C13H20O2, charge 0, mass 208.0; SMILES CCCCCCCOc1ccc(O)cc1; InChIKey HZBABTUFXQLADL-UHFFFAOYSA-N; synonyms p-n-Heptyloxyphenol; KEGG C14236
Monohydroxymethoxychlor olefin (cpd09936): formula C15H12Cl2O2, charge 0, mass 294.0; SMILES COc1ccc(C(=C(Cl)Cl)c2ccc(O)cc2)cc1; InChIKey GZADQGXCIZUJOR-UHFFFAOYSA-N; synonyms 4-[2,2-Dichloro-1-(4-methoxyphenyl)ethenyl]phenol; KEGG C14237
Dihydroxymethoxychlor olefin (cpd09937): formula C14H10Cl2O2, charge 0, mass 280.0; SMILES Oc1ccc(C(=C(Cl)Cl)c2ccc(O)cc2)cc1; InChIKey OWEYKIWAZBBXJK-UHFFFAOYSA-N; synonyms 1,1-Dichloro-2,2-bis(4-hydroxyphenyl)ethylene; 4,4'-(Dichloroethenylidene)bis[phenol]; KEGG C14238
3-Deoxyestradiol (cpd09938): formula C18H24O, charge 0, mass 256.0; SMILES C[C@]12CC[C@@H]3c4ccccc4CC[C@H]3[C@@H]1CC[C@@H]2O; InChIKey MUENRDYXOADTOC-ZBRFXRBCSA-N; synonyms 3-Deoxy-17beta-estradiol; KEGG C14239
Dioctyl adipate (cpd09939): formula C22H42O4, charge 0, mass 370.0; SMILES CCCCC(CC)COC(=O)CCCCC(=O)OCC(CC)CCCC; InChIKey SAOKZLXYCUGLFA-UHFFFAOYSA-N; synonyms BEHA; DEHA; Di(2-ethylhexyl) adipate; Diethylhexyl adipate; adipic acid bis(2-ethylhexyl) ester; bis(2-ethylhexyl) adipate; bis(2-ethylhexyl) hexanedioate; di(2-ethylhexyl) adipate; KEGG C14240; MetaCyc CPD-25450; reaction: 2 H2O + Dioctyl adipate => 2 H+ + 2 2-Ethyl-1-hexanol + Adipate (rxn58982)
4'-Hydroxyflavanone (cpd09940): formula C15H12O3, charge 0, mass 240.0; SMILES O=C1CC(c2ccc(O)cc2)Oc2ccccc21; InChIKey ZLHVIYHWWQYJID-UHFFFAOYSA-N; synonyms 2,3-Dihydro-2-(4-hydroxyphenyl)-4H-1-benzopyran-4-one; C19896; KEGG C14241, C19896; reaction: S-Adenosyl-L-methionine + 4'-Hydroxyflavanone <=> S-Adenosyl-homocysteine + H+ + 4'-Methoxyflavanone (rxn16634)
Mytatrienediol (cpd09941): formula C20H28O3, charge 0, mass 316.0; SMILES COc1ccc2c(c1)CC[C@@H]1[C@@H]2CC[C@]2(C)[C@@H](O)[C@@](C)(O)C[C@@H]12; InChIKey OOVXZFCPCSVSEM-NADOGSGZSA-N; synonyms 16beta-Hydroxy-16-methyl-3-methylether-17beta-estradiol; 17-alpha-Methylestriol 3-methyl ether; KEGG C14242
3,3'-Dihydroxyhexestrol (cpd09942): formula C18H22O4, charge 0, mass 302.0; SMILES CCC(c1ccc(O)c(O)c1)C(CC)c1ccc(O)c(O)c1; InChIKey SQJDIVYCVVFMOZ-UHFFFAOYSA-N; synonyms 4,4'-(1,2-Diethylethylene)dipyrocatechol; KEGG C14243
Monobenzone (cpd09943): formula C13H12O2, charge 0, mass 200.0; SMILES Oc1ccc(OCc2ccccc2)cc1; InChIKey VYQNWZOUAUKGHI-UHFFFAOYSA-N; synonyms 4-(Benzyloxyl)phenol; 4-(Phenylmethoxy)phenol; KEGG C14244
4-Dodecylphenol (cpd09944): formula C18H30O, charge 0, mass 262.0; SMILES CCCCCCCCCCCCc1ccc(O)cc1; InChIKey KJWMCPYEODZESQ-UHFFFAOYSA-N; KEGG C14245
2,4'-Dichlorobiphenyl (cpd09945): formula C12H8Cl2, charge 0, mass 222.0; SMILES Clc1ccc(-c2ccccc2Cl)cc1; InChIKey UFNIBRDIUNVOMX-UHFFFAOYSA-N; synonyms PCB 8; KEGG C14246
2,2',4,4'-Tetrachlorobiphenyl (cpd09946): formula C12H6Cl4, charge 0, mass 290.0; SMILES Clc1ccc(-c2ccc(Cl)cc2Cl)c(Cl)c1; InChIKey QORAVNMWUNPXAO-UHFFFAOYSA-N; synonyms PCB 47; KEGG C14247
4,4'-Dichlorobiphenyl (cpd09947): formula C12H8Cl2, charge 0, mass 222.0; SMILES Clc1ccc(-c2ccc(Cl)cc2)cc1; InChIKey YTBRNEUEFCNVHC-UHFFFAOYSA-N; synonyms PCB 15; KEGG C14248
Norethynodrel (cpd09948): formula C20H26O2, charge 0, mass 298.0; SMILES C#C[C@]1(O)CC[C@H]2[C@@H]3CCC4=C(CCC(=O)C4)[C@H]3CC[C@@]21C; InChIKey ICTXHFFSOAJUMG-SLHNCBLASA-N; KEGG C14249
p,p'-Methoxychlor olefin (cpd09949): formula C16H14Cl2O2, charge 0, mass 308.0; SMILES COc1ccc(C(=C(Cl)Cl)c2ccc(OC)cc2)cc1; InChIKey YCRYSVKEWAWTGI-UHFFFAOYSA-N; synonyms 1,1-Bis(p-methoxyphenyl)-2,2-dichloroethylene; 1,1-Dichloro-2,2-bis(p-methoxyphenyl)ethylene; KEGG C14250
1,3-Diphenyltetramethyldisiloxane (cpd09950): formula C16H22OSi2, charge 0, mass 286.0; SMILES C[Si](C)(O[Si](C)(C)c1ccccc1)c1ccccc1; InChIKey YQJPWWLJDNCSCN-UHFFFAOYSA-N; synonyms 1,1,3,3-Tetramethyl-1,3-diphenyldisiloxane; KEGG C14251
1,3-Dibenzyltetramethyldisiloxane (cpd09951): formula C18H26OSi2, charge 0, mass 314.0; SMILES C[Si](C)(Cc1ccccc1)O[Si](C)(C)Cc1ccccc1; InChIKey JOZICAJUSHUZLD-UHFFFAOYSA-N; KEGG C14252
Dibutyl adipate (cpd09952): formula C14H26O4, charge 0, mass 258.0; SMILES CCCCOC(=O)CCCCC(=O)OCCCC; InChIKey XTJFFFGAUHQWII-UHFFFAOYSA-N; synonyms Di-n-butyl adipate; KEGG C14253
Androstan-17-ol (cpd09953): formula C19H32O, charge 0, mass 276.0; SMILES C[C@]12CCCC[C@@H]1CC[C@@H]1[C@@H]2CC[C@]2(C)[C@@H](O)CC[C@@H]12; InChIKey QUKZBUCPOSYYFO-KYQPOWKGSA-N; synonyms 5alpha-Androstan-17beta-ol; KEGG C14254
Mibolerone (cpd09954): formula C20H30O2, charge 0, mass 302.0; SMILES C[C@@H]1C=C2CC(=O)CC[C@@H]2[C@H]2CC[C@@]3(C)[C@@H](CC[C@]3(C)O)[C@@H]21; InChIKey FFWSSPXMEMPHCV-OMHQDGTGSA-N; synonyms 17-beta-Hydroxy-7-alpha,17-dimethylestr-4-en-3-one; KEGG C14255
Metribolone (cpd09956): formula C19H24O2, charge 0, mass 284.0; SMILES C[C@]1(O)CC[C@H]2[C@@H]3CCC4=CC(=O)CCC4=C3C=C[C@@]21C; InChIKey CCCIJQPRIXGQOE-XWSJACJDSA-N; synonyms 17-beta-Hydroxy-17-methylestra-4,9,11-trien-3-one; Methyltrienolone; KEGG C14257
p-Cumylphenol (cpd09957): formula C15H16O, charge 0, mass 212.0; SMILES CC(C)(c1ccccc1)c1ccc(O)cc1; InChIKey QBDSZLJBMIMQRS-UHFFFAOYSA-N; synonyms 2-Phenyl-2-(4-hydroxyphenyl)propane; 4-Cumylphenol; KEGG C14258
DHT benzoate (cpd09958): formula C26H34O3, charge 0, mass 394.0; SMILES C[C@]12CCC(=O)C[C@@H]1CC[C@@H]1[C@@H]2CC[C@]2(C)[C@@H](OC(=O)c3ccccc3)CC[C@@H]12; InChIKey ZGDZDAPCWHIIKB-LVYWIKMTSA-N; synonyms Dihydrotestosterone benzoate; Stanolone benzoate; KEGG C14259
Diisobutyl adipate (cpd09959): formula C14H26O4, charge 0, mass 258.0; SMILES CC(C)COC(=O)CCCCC(=O)OCC(C)C; InChIKey RDOFJDLLWVCMRU-UHFFFAOYSA-N; KEGG C14260
Trenbolone (cpd09960): formula C18H22O2, charge 0, mass 270.0; SMILES C[C@]12C=CC3=C4CCC(=O)C=C4CC[C@H]3[C@@H]1CC[C@@H]2O; InChIKey MEHHPFQKXOUFFV-OWSLCNJRSA-N; synonyms 17-beta-Hydroxyestra-4,9,11-trien-3-one; KEGG C14261
p-Lactophenetide (cpd09961): formula C11H15NO3, charge 0, mass 209.0; SMILES CCOc1ccc(NC(=O)C(C)O)cc1; InChIKey GHZNWXGYWUBLLI-UHFFFAOYSA-N; synonyms 4'-Ethoxylactanilide; Lactylphenetidin; KEGG C14262
N-Benzylphthalimide (cpd09962): formula C15H11NO2, charge 0, mass 237.0; SMILES O=C1c2ccccc2C(=O)N1Cc1ccccc1; InChIKey WITXFYCLPDFRNM-UHFFFAOYSA-N; synonyms 2-Benzylisoindole-1,3-dione; KEGG C14263
2-(4-Hydroxybenzyl)isoindole-1,3-dione (cpd09963): formula C15H11NO3, charge 0, mass 253.0; SMILES O=C1c2ccccc2C(=O)N1Cc1ccc(O)cc1; InChIKey OLOKGSWYKBEWSH-UHFFFAOYSA-N; KEGG C14264
N-(p-Nitrobenzyl)phthalimide (cpd09964): formula C15H10N2O4, charge 0, mass 282.0; SMILES O=C1c2ccccc2C(=O)N1Cc1ccc([N+](=O)[O-])cc1; InChIKey QKWWUOQTLINZES-UHFFFAOYSA-N; synonyms 2-(4-Nitrobenzyl)isoindole-1,3-dione; KEGG C14265
p-Chloroacetoacetanilide (cpd09965): formula C10H10ClNO2, charge 0, mass 211.0; SMILES CC(=O)CC(=O)Nc1ccc(Cl)cc1; InChIKey JMRJWEJJUKUBEA-UHFFFAOYSA-N; synonyms 4'-Chloroacetoacetanilide; KEGG C14266
2,6-Dihydroxyanthraquinone (cpd09966): formula C14H7O4, charge -1, mass 240.0; SMILES O=C1c2ccc(O)cc2C(=O)c2ccc([O-])cc21; InChIKey APAJFZPFBHMFQR-UHFFFAOYSA-M; synonyms Anthraflavin; Anthrafravic acid; KEGG C14267
Fenpiclonil (cpd09967): formula C11H6Cl2N2, charge 0, mass 236.0; SMILES N#Cc1c[nH]cc1-c1cccc(Cl)c1Cl; InChIKey FKLFBQCQQYDUAM-UHFFFAOYSA-N; synonyms 3-(2,3-Dichlorophenyl)-4-cyanopyrrole; KEGG C14268
Ethohexadiol (cpd09970): formula C8H18O2, charge 0, mass 146.0; SMILES CCCC(O)C(CC)CO; InChIKey RWLALWYNXFYRGW-UHFFFAOYSA-N; synonyms 2-Ethyl-1,3-hexanediol; KEGG C14271
1-Octen-3-ol (cpd09971): formula C8H16O, charge 0, mass 128.0; SMILES C=CC(O)CCCCC; InChIKey VSMOENVRRABVKN-UHFFFAOYSA-N; KEGG C14272
1,2-Octanediol (cpd09972): formula C8H18O2, charge 0, mass 146.0; SMILES CCCCCCC(O)CO; InChIKey AEIJTFQOBWATKX-UHFFFAOYSA-N; synonyms 1,2-Dihydroxyoctane; KEGG C14273
4-Heptyloxybenzoic acid (cpd09973): formula C14H19O3, charge -1, mass 235.0; SMILES CCCCCCCOc1ccc(C(=O)[O-])cc1; InChIKey ZRVIYEJYXIDATJ-UHFFFAOYSA-M; KEGG C14274
Furan (cpd09974): formula C4H4O, charge 0, mass 68.0; SMILES c1ccoc1; InChIKey YLQBMQCUIZJEEH-UHFFFAOYSA-N; KEGG C14275; MetaCyc CPD-15491
4-(3,5-Diphenylcyclohexyl)phenol (cpd09975): formula C24H24O, charge 0, mass 328.0; SMILES Oc1ccc(C2CC(c3ccccc3)CC(c3ccccc3)C2)cc1; InChIKey XSJLXZULZZXNJI-UHFFFAOYSA-N; KEGG C14276
3,4-Diphenyltetrahydrofuran (cpd09976): formula C16H16O, charge 0, mass 224.0; SMILES c1ccc(C2COCC2c2ccccc2)cc1; InChIKey BQRJKBFGRQFFMF-UHFFFAOYSA-N; KEGG C14277
1,1,2-Triphenylpropane (cpd09977): formula C21H20, charge 0, mass 272.0; SMILES CC(c1ccccc1)C(c1ccccc1)c1ccccc1; InChIKey UVGJVHUDMMBHRM-UHFFFAOYSA-N; KEGG C14278
Furfural diethyl acetal (cpd09979): formula C9H14O3, charge 0, mass 170.0; SMILES CCOC(OCC)c1ccco1; InChIKey SEILDMUKBMYIEZ-UHFFFAOYSA-N; KEGG C14280
5-Nitrofurfural (cpd09980): formula C5H3NO4, charge 0, mass 141.0; SMILES O=Cc1ccc([N+](=O)[O-])o1; InChIKey SXINBFXPADXIEY-UHFFFAOYSA-N; synonyms 5-Nitro-2-furaldehyde; 5-Nitro-2-furfural; KEGG C14281
2-Furylmercury chloride (cpd09981): formula C4H3ClHgO, charge 0, mass 303.0; SMILES [Cl][Hg][c]1ccco1; InChIKey PJIDVHUAUADUJP-UHFFFAOYSA-M; KEGG C14282